MNXR188643: methoxy fucose rhamnose rhamnose phenol phthiocerol dimycocerosate synthesis

Reaction: 4 S-adenosyl-L-homocysteine + Phenolic glycolipid (Mtb) = 4 S-adenosyl-L-methionine + Fucose rhamnose rhamnose phenol phthiocerol dimycocerosate (Mtb)
Not balanced or not checked.
Compounds:
- S-adenosyl-L-homocysteine (MNXM1102167; chebi:57856), C14H20N6O5S, charge 0, SMILES NC1=NC=NC2=C1N=CN2[C@@H]1O[C@H](CSCC[C@H]([NH3+])C(=O)[O-])[C@@H](O)[C@H]1O
- Phenolic glycolipid (Mtb) (MNXM12630; biggM:mfrrppdima)
- S-adenosyl-L-methionine (MNXM1363767; chebi:59789), C15H23N6O5S, charge 1, SMILES C[S+](CC[C@H]([NH3+])C(=O)[O-])C[C@H]1O[C@@H](N2C=NC3=C2N=CN=C3N)[C@H](O)[C@@H]1O
- Fucose rhamnose rhamnose phenol phthiocerol dimycocerosate (Mtb) (MNXM7363; biggM:frrppdima)

The same reaction in each source database:
- BiGG PGLS: 4 S-Adenosyl-L-homocysteine + 4 H+ + Phenolic glycolipid (Mtb) = 4 S-Adenosyl-L-methionine + Fucose rhamnose rhamnose phenol phthiocerol dimycocerosate (Mtb)
- ModelSEED rxn10703 (methoxy fucose rhamnose rhamnose phenol phthiocerol dimycocerosate synthesis; PGLS): 4 S-Adenosyl-L-methionine + fucose rhamnose rhamnose phenol phthiocerol dimycocerosate (Mtb) = 4 S-Adenosyl-homocysteine + 4 H+ + phenolic glycolipid (Mtb)
